Organism: Saccharomyces cerevisiae S288C
Source: YHTP2008, clusters from affinity purification and mass spectrometry

Subunits:
1. BFR2
2. BMS1
3. EMG1
4. ENP2
5. KRE33
6. KRR1
7. LCP5
8. MPP10
9. MRD1
10. NOP1
11. NOP14
12. NOP58
13. NOP6
14. RPS13
15. RPS4A
16. RPS7A
17. SIK1
18. UTP20
19. UTP6

Related known complex: small nucleolar ribonucleoprotein complex; small nuclear ribonucleoprotein complex; box C/D snoRNP complex; Noc4-Nop14 complex; small subunit processome; Nop56p/Nop1p complex; rRNA splicing; cytoplasmic ribosomal small subunit; Nuclear pore complex (NPC)

Complex: High-throughput cluster 46